pristanic acid (Homo sapiens): relations recorded in Recon X
These relations were computed from reaction records, so a cited paper may support only one of the underlying steps.

pristanic acid is produced from 2-hydroxyphytanoyl-CoA(4-) [PMID 8144536, 11356164, 11591435]; pristanal [PMID 8528251, 11591435]; pristanoyl-CoA [PMID 10944470].
pristanic acid is used to produce adenosine 5'-monophosphate [PMID 10198260, 11591435]; pristanoyl-CoA [PMID 10198260, 11591435].
pristanic acid reacts with coenzyme A(4-) [PMID 10198260, 11591435].